EC 3.1.3.18, phosphoglycolate phosphatase (SABIO-RK enzyme)
Other names: 2-phosphoglycolate phosphohydrolase; phosphoglycolate hydrolase; 2-phosphoglycolate phosphatase; P-glycolate phosphatase; phosphoglycollate phosphatase
Class: Hydrolases > Acting on ester bonds > Phosphoric monoester hydrolases

Reactions measured:
- H2O + 2-Phosphoglycolate <-> Phosphate + Glycolate
- H2O + 4-Nitrophenyl phosphate <-> Phosphate + p-Nitrophenol
- H2O + Diphosphate <-> 2 Phosphate